Regulon: LexA regulon
Species: Methylibium petroleiphilum PM1
Database: RegPrecise 3
Biological process: SOS response
Effector: DNA damage
Regulator family: LexA
Regulator locus tag: Mpe_A1866
Regulog: LexA - Comamonadaceae
Regulator type: Transcription factor
Regulation mode: repressor
Size: 14 genes in 8 operons
Method: comparative genomics reconstruction; positions are relative to the first gene's start codon

Regulated operons:
Operon Aave_0184-Mpe_A0909
  Site: TACTGTATTTACGAACAGTA at -49 (score 5.4)
  Aave_0184 (Mpe_A0910): Conserved hypothetical protein
  Mpe_A0909: DinG family ATP-dependent helicase CPE1197
Operon lexA
  Sites: AGCTGGATAAAAATACAGTC at -86 (score 5.8); CACTGGATAAAAATTCAGTG at -67 (score 5.4)
  lexA (Mpe_A1866): SOS-response repressor and protease LexA (EC 3.4.21.88)
Operon recA-recX
  Site: TACTGTACAAATAACCAGTT at -54 (score 5.3)
  recA (Mpe_A0075): Recombinase A
  recX (Mpe_A0074): Regulatory protein RecX
Operon imuA-imuB-dnaE2
  Site: TACTGTATGCCCATACAGTC at -133 (score 5.2)
  imuA (Mpe_B0617): Predicted RecA/RadA recombinase
  imuB (Mpe_B0618): DNA polymerase-like protein PA0670
  dnaE2 (Mpe_B0619): DNA polymerase III alpha subunit (EC 2.7.7.7)
Operon umuC
  Site: TACTGTATGTCCATACAGTA at -6 (score 5.8)
  umuC (Mpe_B0052): DNA polymerase V, subunit UmuC
Operon umuD
  Site: TACTGTATGGATGTACAGCA at -55 (score 5.3)
  umuD (Mpe_B0048): DNA polymerase V, subunit UmuD
Operon PF04055
  Site: TACTGTACAAAAATACAGTA at -33 (score 6)
  PF04055 (Mpe_A2509): DNA repair photolyase
Operon imuA-imuB-Mpe_A1532
  Site: TACTGTATTTATGTACAGTA at -44 (score 5.7)
  imuA (Mpe_A1534): Predicted RecA/RadA recombinase
  imuB (Mpe_A1533): DNA polymerase-like protein PA0670
  Mpe_A1532: DNA polymerase III alpha subunit (EC 2.7.7.7)
